Organism: Wigglesworthia glossinidia brevipalpis

Sub-pathway: pyridoxal 5'-phosphate from pyridoxamine 5'-phosphate
Step 1 of 1: Pyridoxine/pyridoxamine 5'-phosphate oxidase, gene pdxH (WIGBR3370), UniProt Q8D2L7, EC 1.4.3.5
  pyridoxamine 5'-phosphate + O2 + H2O = pyridoxal 5'-phosphate + H2O2 + NH4(+) [RHEA:15817]
  pyridoxine 5'-phosphate + O2 = pyridoxal 5'-phosphate + H2O2 [RHEA:15149]
  Cofactors: FMN
  Function: Catalyzes the oxidation of either pyridoxine 5'-phosphate (PNP) or pyridoxamine 5'-phosphate (PMP) into pyridoxal 5'-phosphate (PLP).
  Evidence for the pathway: by sequence model

Sub-pathway: pyridoxal 5'-phosphate from pyridoxine 5'-phosphate
Step 1 of 1: Pyridoxine/pyridoxamine 5'-phosphate oxidase, gene pdxH (WIGBR3370), UniProt Q8D2L7, EC 1.4.3.5
  pyridoxamine 5'-phosphate + O2 + H2O = pyridoxal 5'-phosphate + H2O2 + NH4(+) [RHEA:15817]
  pyridoxine 5'-phosphate + O2 = pyridoxal 5'-phosphate + H2O2 [RHEA:15149]
  Cofactors: FMN
  Function: Catalyzes the oxidation of either pyridoxine 5'-phosphate (PNP) or pyridoxamine 5'-phosphate (PMP) into pyridoxal 5'-phosphate (PLP).
  Evidence for the pathway: by sequence model

Pathway: pyridoxal 5'-phosphate salvage (cofactor metabolism) in Wigglesworthia glossinidia brevipalpis.
